homospermidine biosynthesis I (MetaCyc pathway; reactions matched in BKMS-react)

- homospermidine synthase (EC 2.5.1.44); homospermidine synthase (spermidine-specific) (EC 2.5.1.45); deoxyhypusine synthase (EC 2.5.1.46) [Homo sapiens DHPS; Mus musculus Dhps; Saccharomyces cerevisiae S288C DYS1; Arabidopsis thaliana DHS]: spermidine + putrescine = sym-homospermidine + propane-1,3-diamine
   note: natural substrates
   ids: KEGG R01919; MetaCyc 2.5.1.45-RXN; SABIO-RK 1973; BRENDA BR47510
Gene names in square brackets are Swiss-Prot proteins with that EC number.